Organism: Shewanella halifaxensis (strain HAW-EB4)

Sub-pathway: CTP from cytidine
Step 1 of 3: Uridine kinase, gene udk (Shal_2379), UniProt B0TJ03, EC 2.7.1.48
  uridine + ATP = UMP + ADP + H(+) [RHEA:16825]
  cytidine + ATP = CMP + ADP + H(+) [RHEA:24674]
  Location: Cytoplasm
  Evidence for the pathway: by sequence model

Pathway: CTP biosynthesis via salvage pathway (pyrimidine metabolism) in Shewanella halifaxensis (strain HAW-EB4).
